MNXR194554: reaction in the MetaNetX namespace

Reaction: kynurenate (MNXM1113) + L-phenylalanine (MNXM741664) + H2O (WATER) = 3-phenylpyruvate (MNXM730221) + L-kynurenine (MNXM733142)
Mass and charge balanced.

The same reaction in each source database:
- Rhea 66092: 3-phenylpyruvate + L-kynurenine = kynurenate + L-phenylalanine + H2O
